EC 1.8.98.6: formate:CoB-CoM heterodisulfide,ferredoxin reductase

Reaction catalysed:
- coenzyme B + coenzyme M + 2 reduced [2Fe-2S]-[ferredoxin] + 2 CO2 = coenzyme M-coenzyme B heterodisulfide + 2 formate + 2 oxidized [2Fe-2S]-[ferredoxin]
Comments:
- The enzyme is found in formate-oxidizing CO2-reducing methanogenic archaea such as Methanococcus maripaludis.
- It consists of a cytoplasmic complex of HdrABC reductase and formate dehydrogenase.
- Electron pairs donated by formate dehydrogenase are transferred to the HdrA subunit of the reductase, where they are bifurcated, reducing both ferredoxin and CoB-CoM heterodisulfide. cf. EC 1.8.7.3, EC 1.8.98.4, EC 1.8.98.5, and EC 1.8.98.1.
Class: Oxidoreductases (EC 1.-.-.-) > Acting on a sulfur group of donors (EC 1.8.-.-) > With other, known, acceptors (EC 1.8.98.-)
Rhea reactions: coenzyme B + coenzyme M + 2 reduced [2Fe-2S]-[ferredoxin] + 2 CO2 = coenzyme M-coenzyme B heterodisulfide + 2 formate + 2 oxidized [2Fe-2S]-[ferredoxin] (RHEA:55752)
Cofactors recorded on its proteins: [4Fe-4S] cluster (3), FAD (1)
Pathways recorded on its proteins:
- Cofactor metabolism; coenzyme M-coenzyme B heterodisulfide reduction; coenzyme B and coenzyme M from coenzyme M-coenzyme B heterodisulfide (5)

Swiss-Prot proteins (5 in 1 organisms):
- Methanococcus maripaludis (strain DSM 14266 / JCM 13030 / NBRC 101832 / S2 / LL): hdrA (Q6LWL2), hdrB1 (Q6LY38), hdrB2 (Q6LYD8), hdrC1 (Q6LY39), hdrC2 (Q6LYD7)
